Organism: Brevibacterium linens BL2
Source: RegPrecise 3
Regulator type: Transcription factor
Regulation mode: repressor
Size: 11 genes in 3 operons
Method: comparative genomics reconstruction; positions are relative to the first gene's start codon

Regulated operons:
Operon paaT
  Site: ACTAACCAATCGGTCGGTTATT at -191 (score 5.3)
  paaT (BlinB01000710): Predicted phylacetic acid transporter PaaT
Operon paaZ
  Site: AATAACCGACCGATTGGTTAGT at -101 (score 5.9)
  paaZ (BlinB01000711): Aldehyde dehydrogenase (EC 1.2.1.3), PaaZ
Operon paaA-paaB-paaC-paaD-paaE-paaJ-paaF-paaH-paaG
  Site: CAATACAGAACAAATGGTCAGT at -105 (score 4.5)
  paaA (BlinB01000722): Phenylacetate-CoA oxygenase, PaaA subunit
  paaB (BlinB01000723): Phenylacetate-CoA oxygenase, PaaB subunit
  paaC (BlinB01000724): Phenylacetate-CoA oxygenase, PaaC subunit
  paaD (BlinB01000725): Phenylacetate-CoA oxygenase, PaaD subunit
  paaE (BlinB01000726): Probable phenylacetic acid degradation NADH oxidoreductase paaE (EC 1.-.-.-)
  paaJ (BlinB01000727): Beta-ketoadipyl CoA thiolase (EC 2.3.1.-)
  paaF (BlinB01000728): Enoyl-CoA hydratase (EC 4.2.1.17)
  paaH (BlinB01000729): 3-hydroxybutyryl-CoA dehydrogenase (EC 1.1.1.157)
  paaG (BlinB01000730): Enoyl-CoA hydratase (EC 4.2.1.17)

Regulon: PaaR regulon
Biological process: Phenylacetic acid degradation
Effector: Phenylacetyl-CoA
Regulator family: TetR
Regulator locus tag: BlinB01000719
Regulog: PaaR - Actinobacteria
